A drug

[Properties]
  Source: Marsdenia cundurango
  Component: Trifolin, Hyperin, Quercitrin, Rutin, Saponarin, Vanillin, p-Coumaric acid, Chlorogenate, Neochlorogenic acid, Caffeate, Coumarin, Umbelliferone, Aesculetin, Cichoriin, Condurangogenin A, Condurangogenin C, Condurango glycoside A, Condurango glycoside A0, Condurango glycoside A1, Condurango glycoside B0, Condurango glycoside C, Condurango glycoside C0, Condurango glycoside C1, Condurango glycoside D1

[Efficacy]
  Antitumor

Name of this drug: Condurango (JP18)
KEGG drug D06726
Also called: Condurango (TN)

[Classification]
  Therapeutic category of drugs in Japan > 5  Crude drugs and Chinese medicine formulations > 51  Crude drugs > 510  Crude drugs > 5100  Crude drugs
  Risk category of Japanese OTC drugs > Second-class OTC drugs > Crude drugs > Condurango
  Risk category of Japanese OTC drugs > Third-class OTC drugs > Crude drugs > Condurango
  Crude drugs > Dicot plants: asterids > Apocynaceae (dogbane family)
  Drugs listed in the Japanese Pharmacopoeia > Crude drugs

[Comment]
  Apocynaceae (dogbane family) Marsdenia cundurango bark
  Major component: Condurango glycoside A
  Therapeutic category: 5100
  Product: D06726<JP>

[Cross-references]
  PubChem: 47208377
